Organism: Mus musculus
Source: PhosphoSitePlus regulatory sites

Modified sites with a known effect (1):
- Y722 phosphorylation: LADKNKIyESIEEAK | function: molecular association, regulation | process: cell motility, altered; cytoskeletal reorganization | protein binding: RHOA (disrupted) | PMID 20826462

Protein: Rock2 (Rho-associated coiled-coil containing protein kinase 2)
Protein type: EC 2.7.11.1; KINASE; Kinase, protein; Protein kinase, AGC; Protein kinase, Ser/Thr (non-receptor)
UniProt: P70336
